MNXR172536: hydrogenobyrinic acid a,c-diamide synthase (glutamine-hydrolyzing)

Reaction: (CN,aq)Cobyrinate a,c-diamide + ADP + glutamate + phosphate = (CN,aq)Cobyrinate c-monoamide + L-glutamine + ATP + H2O
Not balanced or not checked.
Compounds:
- (CN,aq)Cobyrinate a,c-diamide (MNXM1099985; sabiorkM:30563)
- ADP (MNXM40333; chebi:456216), C10H12N5O10P2, charge -3, SMILES NC1=NC=NC2=C1N=CN2[C@@H]1O[C@H](COP(=O)([O-])OP(=O)([O-])[O-])[C@@H](O)[C@H]1O
- glutamate (MNXM741172; chebi:14321), C5H8NO4, charge -1, SMILES [NH3+]C(CCC(=O)[O-])C(=O)[O-]
- phosphate (MNXM9; chebi:43474), HO4P, charge -2, SMILES [H]OP(=O)([O-])[O-]
- (CN,aq)Cobyrinate c-monoamide (MNXM1099987; sabiorkM:30565)
- L-glutamine (MNXM37; chebi:58359), C5H10N2O3, charge 0, SMILES NC(=O)CC[C@H]([NH3+])C(=O)[O-]
- ATP (MNXM3; chebi:30616), C10H12N5O13P3, charge -4, SMILES NC1=NC=NC2=C1N=CN2[C@@H]1O[C@H](COP(=O)([O-])OP(=O)([O-])OP(=O)([O-])[O-])[C@@H](O)[C@H]1O
- H2O (WATER; mnx:WATER), H2O, charge 0, SMILES [H]O[H]
EC numbers: 6.3.5.9 (hydrogenobyrinic acid a,c-diamide synthase (glutamine-hydrolyzing))

The same reaction in each source database:
- SABIO-RK 14702: ATP + H2O + Glutamine + (CN,aq)Cobyrinate c-monoamide = ADP + Phosphate + Glutamate + (CN,aq)Cobyrinate a,c-diamide
